Organism: Homo sapiens
Source: HGNC, mainclass

Members (5):
1. GCK, HK1, HK2, HK3, HKDC1

Category: Hexokinase family